an adenosine in mRNA (cpd42277) in ModelSEED biochemistry

Formed in:
- O2 + 2-Oxoglutarate + an N(1)-methyladenosine in mRNA <=> CO2 + Succinate + Formaldehyde + an adenosine in mRNA (rxn52812)
- O2 + 2-Oxoglutarate + an N(6)-methyladenosine in mRNA <=> CO2 + Succinate + Formaldehyde + an adenosine in mRNA (rxn52813)
Consumed in:
- S-Adenosyl-L-methionine + an adenosine in mRNA <=> S-Adenosyl-homocysteine + H+ + an N(1)-methyladenosine in mRNA (rxn53885)
- S-Adenosyl-L-methionine + an adenosine in mRNA <=> S-Adenosyl-homocysteine + H+ + an N(6)-methyladenosine in mRNA (rxn53922)